N-Succinyl-L-glutamate 5-semialdehyde
KEGG compound C05932
Also called: (2S)-2-(3-Carboxypropanoylamino)-5-oxopentanoic acid

[Properties]
* Formula: C9H13NO6
* Exact mass: 231.0743
* Mol weight: 231.20

[Reactions]
* N2-Succinyl-L-ornithine + 2-Oxoglutarate <=> N-Succinyl-L-glutamate 5-semialdehyde + L-Glutamate (R04217, EC 2.6.1.81)
* N-Succinyl-L-glutamate 5-semialdehyde + NAD+ + H2O <=> N-Succinyl-L-glutamate + NADH + H+ (R05049, EC 1.2.1.71)

[Pathways]
* Arginine and proline metabolism (map00330)
* Metabolic pathways (map01100)

[Modules]
* Arginine succinyltransferase pathway, arginine => glutamate (M00879)

[Cross-references]
* PubChem: 8220
* ChEBI: 27657
* J-GLOBAL: J2.760.759D
